3beta-Hydroxylanostane-7,11-dione acetate
KEGG compound C15379

## Properties
- Formula: C32H52O4
- Exact mass: 500.3866
- Mol weight: 500.75

## Cross-references
- PubChem: 17396376
- ChEBI: 79880
- NIKKAJI: J130.264G
